CLDN1
Organism: Homo sapiens
Protein name: Claudin-1

Ligands in cell-cell communication lists:
1. CD9 (CD9 antigen): listed by Cellinker (via LIANA), NicheNet v2
2. CLDN3 (Claudin-3): listed by CellCall (via LIANA), NicheNet v2
3. EPCAM (Epithelial cell adhesion molecule): listed by Cellinker (via LIANA), NicheNet v2
4. MPDZ (Multiple PDZ domain protein): listed by Cellinker (via LIANA), NicheNet v2
5. PATJ (InaD-like protein): listed by Cellinker (via LIANA), NicheNet v2
6. CD81 (CD81 antigen): listed by Cellinker (via LIANA)
7. CLDN1 (Claudin-1): listed by CellChatDB v2; CLDN signalling; cell-cell contact; PMID 31942240
8. EFNB1 (Ephrin-B1): listed by Cellinker (via LIANA)
9. TJP1 (Tight junction protein 1): listed by Cellinker (via LIANA)
10. TJP2 (Tight junction protein 2): listed by Cellinker (via LIANA)
11. TJP3 (Tight junction protein ZO-3): listed by Cellinker (via LIANA)